# Dapper homolog 2 (gene DACT2, UniProt Q5SW24, HMDBP14525); also called Dapper antagonist of catenin 2

Organism: Homo sapiens
Specific function: Involved in regulation of intracellular signaling pathways during development. Negatively regulates the Nodal signaling pathway, possibly by promoting the lysosomal degradation of Nodal receptors, such as TGFBR1. May be involved in control of the morphogenetic behavior of kidney ureteric bud cells by keeping cells epithelial and restraining their mesenchymal character. May play an inhibitory role in the re-epithelialization of skin wounds by attenuating TGF-beta signaling (By similarity).
Domains: Dapper (PF15268)

## Associated metabolites
TGF-beta

## Gene Ontology
Biological process: skin development; negative regulation of nodal signaling pathway; epithelial cell morphogenesis; inner medullary collecting duct development; negative regulation of cell adhesion
Cellular component: cytoplasm
Molecular function: beta-catenin binding; transcription factor binding; protein kinase C binding; delta-catenin binding; protein kinase A binding

## References
PMID 14574404, PMID 15489334, PMID 15498874